Pathway: glycogen biosynthesis
Organism: Streptococcus gordonii (strain Challis / ATCC 35105 / BCRC 15272 / CH1 / DL1 / V288)

Class: Glycan biosynthesis

Member: Glycogen synthase, gene glgA (SGO_1551), UniProt A8AYH0, EC 2.4.1.21
  [(1->4)-alpha-D-glucosyl](n) + ADP-alpha-D-glucose = [(1->4)-alpha-D-glucosyl](n+1) + ADP + H(+) [RHEA:18189]
  Evidence for the pathway: by sequence model
Member: 1,4-alpha-glucan branching enzyme GlgB, gene glgB (SGO_1554), UniProt A8AYH3, EC 2.4.1.18
  Transfers a segment of a (1->4)-alpha-D-glucan chain to a primary hydroxy group in a similar glucan chain.
  Evidence for the pathway: by sequence model
Member: Glucose-1-phosphate adenylyltransferase, gene glgC (SGO_1553), UniProt A8AYH2, EC 2.7.7.27
  alpha-D-glucose 1-phosphate + ATP + H(+) = ADP-alpha-D-glucose + diphosphate [RHEA:12120]
  Evidence for the pathway: by sequence model
